Proposed metabolic pathway of dietary fucoxanthin in mammals
Anticancer and Antitumor Potential of Fucoidan and Fucoxanthin, Two Main Metabolites Isolated from Brown Algae. Soheil Zorofchian Moghadamtousi, et al. ScientificWorldJournal. 2014;2014:768323. PMC3910333, F2
